heme degradation I

Source: MetaCyc pathway diagram

Identifier: PWY-5874

Processes:
1. ferroheme b + 3 O2 + 3 a reduced [NADPH-hemoprotein reductase] + 2 H+ => 3 H2O + 3 an oxidized [NADPH-hemoprotein reductase] + CO + (Z,Z)-biliverdin-IX α + Fe2+
   catalysed by: heme oxygenase 1 [mitochondrial membrane part]
2. (Z,Z)-biliverdin-IX α + H+ + NAD(P)H => (Z,Z)-bilirubin-IX α + NAD(P)+
   catalysed by: biliverdin reductase A
3. (Z,Z)-bilirubin-IX α + UDP-α-D-glucuronate => C12-β-glucuronosyl-bilirubin-IX α + UDP
   catalysed by: UGT-1D
4. UDP-α-D-glucuronate + C12-β-glucuronosyl-bilirubin-IX α => UDP + bis(β-glucosyluronate)bilirubin-IX α
   catalysed by: UGT-1D
5. (Z,Z)-bilirubin-IX α + UDP-α-D-glucuronate => UDP + C8-β-glucuronosyl-bilirubin-IX α
   catalysed by: UGT-1D
6. UDP-α-D-glucuronate + C8-β-glucuronosyl-bilirubin-IX α => bis(β-glucosyluronate)bilirubin-IX α + UDP
   catalysed by: UGT-1D
